RBM4B (RNA binding motif protein 4B)
Signalling relations curated in SPIKE. Organism: Homo sapiens.

Interacts with: MRPS9 (Y2H) [PMID 16169070, 17145710]; GCOM1 (Y2H) [PMID 16169070]; APC (Y2H) [PMID 20936779]; HNRNPM (Y2H) [PMID 16189514, 17145710]